Folic Acid
Cricetulus griseus, Comparative Toxicogenomics Database, MeSH D005492

Interactions in context:
- SLC25A32 gene mutant form results in decreased transport of Folic Acid (PMID 17279620)

Effects on cell and tissue processes:
- [SLC19A1 protein co-treated with Folic Acid deficiency] results in increased positive regulation of cell death, in CHO Cells (PMID 18499665)
